Multichannel coordinated regulation and feedback loop model governing the maintenance of bCSC states in BC
From State, Pathway, to Niche: The Ternary Network of Breast Cancer Stem-like Cells Driving Tumor Progression and Combination Therapy Prospects. Sitong Man, et al. Biomolecules. 2026 May;16(5). PMC13204744, F4

Multichannel coordinated regulation and feedback loop model governing the maintenance of bCSC states in BC. Note: bCSCs are characterized by core features including lack of differentiation, self-renewal, quiescence, immunosuppression, and stress resistance. The maintenance of these traits relies on the coordinated activation of multiple classical signaling pathways. The Wnt/β-catenin pathway promotes stemness by inhibiting GSK3β, stabilizing β-catenin, and activating MYC and SRY-box transcription factor 2 (SOX2). It also induces CAFs to secrete IL-6 and CXCL12, fostering an immunosuppressive “cold” tumor microenvironment. The Notch pathway, upon activation via Jagged1/DLL4, facilitates nuclear translocation of Notch intracellular domain (NICD), upregulates PD-L1 and IDO1, sustains quiescence, and synergizes with the YAP/TEAD axis. The PI3K/Akt pathway enhances lipid metabolism and antioxidative capacity via mTOR, FOXO, and SREBP1, thereby stabilizing SOX2 expression and promoting stress resistance. The Hippo–YAP/TEAD pathway is activated by mechanical stimuli, driving self-renewal and immune evasion through the upregulation of PD-L1 and CXCLs, and further interacts with the Notch signaling cascade. These signaling axes form interlinked positive feedback loops that construct an integrated regulatory network, endowing bCSCs with robust stability and adaptability under multifactorial stress. Abbreviations: ADAM: A Disintegrin and Metalloproteinase; LATS1/2: Large Tumor Suppressor Kinase 1/2; CXCL5: C-X-C Motif Chemokine Ligand 5. (Figure created by BioRender)

Possible Homo sapiens genes, matched automatically to the figure's text: DLL4, MYC, CTNNB1, SOX2, GSK3B, IDO1, LATS2, LATS1, MTOR
